Reaction: ATP (MNXM3) + (R)-5-phosphomevalonate (MNXM738283) = ADP (MNXM40333) + (R)-5-diphosphomevalonate (MNXM733934)
Mass and charge balanced.
Compounds:
- ATP (MNXM3; chebi:30616), C10H12N5O13P3, charge -4, SMILES NC1=NC=NC2=C1N=CN2[C@@H]1O[C@H](COP(=O)([O-])OP(=O)([O-])OP(=O)([O-])[O-])[C@@H](O)[C@H]1O
- (R)-5-phosphomevalonate (MNXM738283; chebi:58146), C6H10O7P, charge -3, SMILES C[C@@](O)(CCOP(=O)([O-])[O-])CC(=O)[O-]
- ADP (MNXM40333; chebi:456216), C10H12N5O10P2, charge -3, SMILES NC1=NC=NC2=C1N=CN2[C@@H]1O[C@H](COP(=O)([O-])OP(=O)([O-])[O-])[C@@H](O)[C@H]1O
- (R)-5-diphosphomevalonate (MNXM733934; chebi:57557), C6H10O10P2, charge -4, SMILES C[C@@](O)(CCOP(=O)([O-])OP(=O)([O-])[O-])CC(=O)[O-]

The same reaction in each source database:
- BiGG: ADP C10H12N5O10P2 + R  5 Diphosphomevalonate C6H10O10P2 = ATP C10H12N5O13P3 + R  5 Phosphomevalonate C6H10O7P
- KEGG: ATP + (R)-5-Phosphomevalonate <=> ADP + (R)-5-Diphosphomevalonate
- MetaCyc: (R)-5-phosphomevalonate + ATP <=> (R)-mevalonate diphosphate + ADP
- Rhea: (R)-5-phosphomevalonate + ATP = (R)-5-diphosphomevalonate + ADP
- SABIO-RK: ATP + (R)-5-Phosphomevalonate = ADP + (R)-5-Diphosphomevalonate
- ModelSEED: ATP + H+ + 5-phosphomevalonate = ADP + 5-diphosphomevalonate
- VMH: ATP + (R)-5-phosphonatomevalonate(3-) => ADP + (R)-5-Diphosphomevalonate

Names: Phosphomevalonate kinase; ATP:(R)-5-phosphomevalonate phosphotransferase; 5-phosphomevalonate kinase; ATP:5-phosphomevalonate phosphotransferase; R03245; mevalonate phosphate kinase; mevalonate-5-phosphate kinase; mevalonic acid phosphate kinase; phosphomevalonate kinase; PHOSPHOMEVALONATE-KINASE-RXN.x
EC numbers: 2.7.4.2 (phosphomevalonate kinase)
Source identifiers: BiGG PMEVK, BiGG PMEVKx, KEGG R03245, MetaCyc PHOSPHOMEVALONATE-KINASE-RXN, Rhea 16341, SABIO-RK 3066, ModelSEED rxn02322, ModelSEED rxn20592, VMH PMEVKc, VMH PMEVKx
MetaNetX MNXR146087
